Type: protein
Organism: Homo sapiens

Targets:
- [this protein] up-regulates the quantity of 17alpha-hydroxyprogesterone (small molecule) by chemical modification. PMID 2139411
- [this protein] up-regulates the quantity of androst-4-ene-3,17-dione (small molecule) by chemical modification. PMID 2139411
- [this protein] up-regulates the quantity of progesterone (small molecule) by chemical modification. PMID 2243100
- [this protein] up-regulates the quantity of testosterone (small molecule) by chemical modification. PMID 1537836

Regulator: HSD3B1
Identifier: P14060
Protein name: 3 beta-hydroxysteroid dehydrogenase/Delta 5-->4-isomerase type 1